11a-Hydroxy-7-chlortetracycline
KEGG compound C21439

Properties:
* Formula: C22H23ClN2O9
* Exact mass: 494.1092
* Mol weight: 494.88

Reactions:
* Chlortetracycline + NADPH + H+ + Oxygen <=> 11a-Hydroxy-7-chlortetracycline + NADP+ + H2O (R11526, EC 1.14.13.231)

Pathways:
* Tetracycline biosynthesis (map00253)
* Biosynthesis of secondary metabolites (map01110)

Classification:
* Lipids > PK  Polyketides > PK07 Linear tetracyclines

Cross-references:
* PubChem: 329728062
* ChEBI: 190245
